Putative palmitoylated proteins of the mechanistic target of rapamycin (mTOR) signaling pathway
mTORC1 Signaling Is Palmitoylation-Dependent in Hippocampal Neurons and Non-neuronal Cells and Involves Dynamic Palmitoylation of LAMTOR1 and mTOR. Shaun S. Sanders, et al. Front Cell Neurosci. 2019;13:115. PMC6454084, Figure 1

Putative palmitoylated proteins of the mechanistic target of rapamycin (mTOR) signaling pathway. Palmitoyl-proteomic studies have identified a number of mTOR signaling components as potentially palmitoylated (outlined in yellow) including mTOR itself, subunits of the vacuolar ATPase, components of the regulatory GATOR2, Ragulator, and tuberous sclerosis complex (TSC) complexes, and other regulatory proteins. Additional mTOR signaling components are bioinformatically predicted to be palmitoylated (outlined in red).

Candidate Homo sapiens genes, from OCR of the figure and alias matching: FLCN, RHEB, RPTOR, MLST8, MTOR, TBC1D7, TSC2, TSC1, DEPDC5, SEH1L, MIOS, WDR24, WDR59, NPRL3, NPRL2, SEC13
